phloretin isonicotinyl hydrazone
organism not stated, Comparative Toxicogenomics Database, MeSH C000603415

Phloretin isonicotinyl hydrazone results in decreased activity of protein:
- TYR (PMID 24613711)
